Pathway figure: Proposed model of RasGRP1 in FcɛRI-mediated signaling
Paper: An essential role for RasGRP1 in mast cell function and IgE-mediated allergic response. Yan Liu, et al. J Exp Med. 2007 Jan 22;204(1):93-103. PMC2118421, Figure 7
Text mining of the figure suggests these Homo sapiens genes: FYN, SYK, LYN, GRB2, RHOA

Caption: A proposed model of RasGRP1 in FcɛRI-mediated signaling. Upon FcɛRI cross-linking and PIP2 hydrolysis, RasGRP1 is recruited to the membrane by DAG to activate N-Ras. N-Ras interacts with the catalytic p110 subunit of PI3K, which binds phosphorylated Gab2, and activates the PI3K pathway. RasGRP1 also controls RhoA activation indirectly through the PI3K pathway.
